fbln1 (ZFIN:ZDB-GENE-990415-73)
GO-CAM causal activity model. Organism: Danio rerio.

Annotated activities:
- fbln1 acts causally upstream of or within skin morphogenesis [genetic interaction: PMID 22771579]
- fbln1 acts causally upstream of or within mesenchymal cell migration [genetic interaction: PMID 22771579]
- fbln1 acts causally upstream of or within extracellular matrix organization [genetic interaction: PMID 22771579]
- fbln1 acts causally upstream of or within embryo development ending in birth or egg hatching [expression pattern: PMID 27747431]
- fbln1 acts causally upstream of or within embryonic medial fin morphogenesis [genetic interaction: PMID 22771579]
- fbln1 acts causally upstream of or within heart development [expression pattern: PMID 27747431]